Organism: Homo sapiens

Regulation collected from pathway and interaction resources:
- MAPK1 (Mitogen-activated protein kinase 1) activates [this gene product] [Adhesome, HPRD, HPRD-phos, KEGG, PhosphoPoint, PhosphoSite, REACH, SIGNOR, iPTMnet, phosphoELM; PMID 15253667, 18088087, 18669648, 19415658, 20058876, 20068231, 11604491, 18701649, 23602949, 23678047, 25162926, 27049728, 28554535, 17209041, 24745981]
- AKT1 (RAC-alpha serine/threonine-protein kinase) activates [this gene product] [HPRD, PhosphoSite, Wang, iPTMnet, phosphoELM; PMID 10400637, 16475831, 18757828, 20026127, 33655882]
- MAPK14 (Mitogen-activated protein kinase 14) activates [this gene product] [HPRD, HPRD-phos, NCI-PID, PhosphoNetworks, PhosphoPoint, PhosphoSite, SIGNOR, Wang, iPTMnet, phosphoELM; PMID 11604491, 18669648, 20068231, 18701649, 9776729]
- CHP2 (Calcineurin B homologous protein 2) inhibits [this gene product] [HINT, InnateDB, IntAct, SPIKE, Wang; PMID 12576672, 16710297, 31912575, 33961781]
- CA2 (Carbonic anhydrase 2) inhibits [this gene product] [HINT, HPRD, InnateDB, SPIKE, Wang; PMID 12138085, 16475831, 16189514]
- RDX (Radixin) activates [this gene product] [Adhesome, Wang; PMID 10592173, 11163215, 11279064]
- RPS6KA1 (Ribosomal protein S6 kinase alpha-1) activates [this gene product] [HPRD, PhosphoPoint, PhosphoSite, RLIMS-P, SIGNOR, Sparser, iPTMnet, phosphoELM; PMID 10400637, 23431433, 27049728]
- BRAF (Serine/threonine-protein kinase B-raf) acts on [this gene product] [PhosphoSite, RLIMS-P; PMID 25578862, 27555478]
- EZR (Ezrin) activates [this gene product] [Adhesome; PMID 10592173, 11163215]
- MAP3K14 (Mitogen-activated protein kinase kinase kinase 14) activates [this gene product] [REACH, SIGNOR; PMID 22216214, 11369779]
- MAP4K4 (Mitogen-activated protein kinase kinase kinase kinase 4) activates [this gene product] [HINT, HPRD, PhosphoPoint, SPIKE, Wang; PMID 11369779, 20936779]
- MAPK11 (Mitogen-activated protein kinase 11) activates [this gene product] [NCI-PID, Wang; PMID 11604491, 9776729]
- MSN (Moesin) activates [this gene product] [Adhesome, Wang; PMID 10592173, 11163215]
- ROCK1 (Rho-associated protein kinase 1) activates [this gene product] [Adhesome, KEGG, PhosphoSite, SIGNOR, Wang, iPTMnet; PMID 10592173, 27302366]
- RPS6KA2 (Ribosomal protein S6 kinase alpha-2) acts on [this gene product] [HPRD, PhosphoPoint, PhosphoSite, RLIMS-P, phosphoELM; PMID 10400637, 11279064]
- RPS6KA3 (Ribosomal protein S6 kinase alpha-3) acts on [this gene product] [HPRD, PhosphoPoint, PhosphoSite, Sparser, phosphoELM; PMID 10400637, 30377223]
- ATM (Serine-protein kinase ATM) acts on [this gene product] [SPIKE; PMID 17525332]
- DAXX (Death domain-associated protein 6) activates [this gene product] [Lit-BM-17, Wang; PMID 18003619]
- ROCK2 (Rho-associated protein kinase 2) activates [this gene product] [PhosphoSite, REACH, Wang, iPTMnet; PMID 25578862]
- Signalling regulators without a cited paper, each activates [this gene product]: EDN1, EDNRA, EGF, EGFR [Wang]; EPHB2, PRKACA, PRKCA, PRKCE [KEGG]; MAP3K1 [Cui2007, Wang]
- Signalling regulators without a cited paper, each acts on [this gene product]: PRKCD [PhosphoSite]; RPS6KA4, RPS6KA5, RPS6KA6, RSKR [HPRD, PhosphoSite, phosphoELM]
- PPARG (Peroxisome proliferator-activated receptor gamma) represses transcription of [this gene product] [ExTRI, GEREDB, NTNU.Curated, TRRUST, DoRothEA confidence D; PMID 19887620, 22120719]
- AR (Androgen receptor) regulates transcription of [this gene product] [HTRIdb; PMID 20610535]
- CEBPA (CCAAT/enhancer-binding protein alpha) induces transcription of [this gene product] [ExTRI, GOA, NTNU.Curated, PAZAR, ReMap, RegNetwork, TRED, DoRothEA confidence A; PMID 8572170]
- CEBPB (CCAAT/enhancer-binding protein beta) induces transcription of [this gene product] [GOA; PMID 8572170]
- CEBPD (CCAAT/enhancer-binding protein delta) induces transcription of [this gene product] [ExTRI, GOA, ReMap, DoRothEA confidence D; PMID 8572170]
- PPARA (Peroxisome proliferator-activated receptor alpha) induces transcription of [this gene product] [TRRUST, DoRothEA confidence D; PMID 19958503]
- TAL1 (T-cell acute lymphocytic leukemia protein 1) regulates transcription of [this gene product] [PAZAR, ReMap, DoRothEA confidence B; PMID 21795385]
- Transcription factors without a cited paper, each regulates transcription of [this gene product]: CREB1 [ReMap, RegNetwork, TRED, DoRothEA confidence B]
- Phosphorylation at Ser648 by PRKCD [PhosphoSite]; AKT1 [PhosphoSite]
- Phosphorylation at Thr653 by ROCK2 [PhosphoSite, REACH; PMID 25578862]; BRAF [PhosphoSite, RLIMS-P; PMID 27555478]; ROCK1 [PhosphoSite]
- Phosphorylation at Ser693 by MAPK1 [HPRD, KEA, PhosphoSite, REACH, phosphoELM; PMID 15253667, 18669648, 20068231, 24745981]
- Phosphorylation at Ser703 by RPS6KA1 [HPRD, KEA, PhosphoSite, RLIMS-P, SIGNOR, Sparser, phosphoELM; PMID 10400637, 23431433, 27049728]; RPS6KA3 [HPRD, KEA, PhosphoSite, Sparser, phosphoELM; PMID 10400637, 30377223]; RPS6KA2 [HPRD, KEA, PhosphoSite, RLIMS-P, phosphoELM; PMID 10400637, 11279064]; AKT1 [HPRD, PhosphoSite, phosphoELM]; RPS6KA5 [HPRD, PhosphoSite, phosphoELM]; RPS6KA4 [HPRD, PhosphoSite, phosphoELM]; RPS6KA6 [HPRD, PhosphoSite, phosphoELM]; RSKR [HPRD, PhosphoSite, phosphoELM]
- Phosphorylation at Thr718 by MAPK14 [HPRD, KEA, NCI-PID, PhosphoSite, SIGNOR, phosphoELM; PMID 11604491, 9776729]
- Phosphorylation at Ser723 by MAPK14 [HPRD, KEA, NCI-PID, PhosphoNetworks, PhosphoSite, SIGNOR, phosphoELM; PMID 11604491, 18669648, 20068231, 9776729]; MAPK1 [PhosphoSite]
- Phosphorylation at Ser726 by MAPK14 [HPRD, KEA, NCI-PID, PhosphoNetworks, PhosphoSite, SIGNOR, phosphoELM; PMID 11604491, 18669648, 20068231, 18701649, 9776729]; MAPK1 [PhosphoSite]
- Phosphorylation at Ser729 by MAPK14 [HPRD, KEA, NCI-PID, PhosphoSite, SIGNOR, phosphoELM; PMID 11604491, 18669648, 20068231, 18701649, 9776729]
- Phosphorylation at Ser766 by MAPK1 [HPRD, KEA, PhosphoSite; PMID 15253667]
- Phosphorylation at Ser770 by MAPK1 [HPRD, KEA, PhosphoSite, SIGNOR, phosphoELM; PMID 15253667, 18669648, 17209041]
- Phosphorylation at Ser771 by MAPK1 [PhosphoSite]
- Phosphorylation at Thr779 by MAPK1 [HPRD, KEA, PhosphoSite; PMID 15253667]
- Phosphorylation at Ser785 by MAPK1 [HPRD, KEA, PhosphoSite, phosphoELM; PMID 15253667, 18088087, 18669648, 19415658, 20058876]
- Phosphorylation at Ser796 by AKT1 [PhosphoSite]
- Binding partners, no direction known: CALM1 [BioGRID, HINT, Lit-BM-17, Wang; PMID 12626508, 33655882, 12809501]; CALM2 [Lit-BM-17, Wang; PMID 12626508, 12809501]; CALM3 [HINT, Lit-BM-17, Wang; PMID 12809501, 30287853, 12626508]; CHP1 [BioGRID, HINT, InnateDB, IntAct, Lit-BM-17; PMID 27751915, 11350981, 11696366, 12576672, 17050540, 31912575, 34108458, 8901634]; MDFI [HPRD, SPIKE; PMID 16189514, 16713569]; PPP3CA [ELM, HINT; PMID 31375679]; TESC [HINT, HPRD, InnateDB, IntAct, Lit-BM-17; PMID 11696366, 12809501, 30287853, 31912575]; WNK1 [SPIKE; PMID 20936779]; YWHAB [HINT, HPRD, IntAct; PMID 11279064, 16717153]

Intercellular roles and location: cell surface, extracellular, intracellular, ion channel, plasma membrane, plasma membrane transmembrane, receptor, transmembrane, transporter
NetPath pathways: Advanced glycation end-products (AGE/RAGE)

Target: SLC9A1
Identifier: P19634
Protein name: Sodium/hydrogen exchanger 1